Organism: Homo sapiens

Regulation collected from pathway and interaction resources:
- AR (Androgen receptor) regulates transcription of [this gene product] [HTRIdb; PMID 20610535]
- FOXP3 (Forkhead box protein P3) regulates transcription of [this gene product] [HTRIdb; PMID 20554955]

Intercellular roles and location: intracellular, plasma membrane, transmembrane

Target: ADTRP
Identifier: Q96IZ2
Protein name: Androgen-dependent TFPI-regulating protein